Phenotype Specific Analyses Reveal Distinct Regulatory Mechanism for Chronically Activated p53
Phenotype Specific Analyses Reveal Distinct Regulatory Mechanism for Chronically Activated p53. Kristina Kirschner, et al. PLoS Genet. 2015 Mar;11(3):e1005053. PMC4366240, Fig 7

Gene products of Rcade-derived p53-targets are colored. Red and blue represent genes positively and negatively regulated by p53, respectively. Oncogenic signals activate fatty acid (FA) biogenesis in part through the activation of SREBF1. Typically oncogenic signals also stimulate the p53 pathway. In addition to SCD, we found several Rcade genes (at least in one condition) involved in this process, suggesting that p53 regulates de novo FA synthesis at multiple levels. FA-CoA, fatty acyl-CoA; MUFAs, monounsaturated fatty acids.

Automatic matches of the figure's words to Homo sapiens gene names (unchecked): ACLY, FASN, SCD, SCAP, SREBF1, MTOR
